OR4E2 (olfactory receptor, family 4, subfamily E, member 2)
Signalling relations curated in SPIKE. Organism: Homo sapiens.

Member of: Olfactory receptors-F4 (family)